An enzyme

Reaction:
* ATP + [glutamine synthetase]-L-tyrosine = diphosphate + [glutamine synthetase]-O4-(5'-adenylyl)-L-tyrosine

Reactions in KEGG:
* ATP + [L-Glutamate:ammonia ligase (ADP-forming)] <=> Diphosphate + Adenylyl-[L-glutamate:ammonia ligase (ADP-forming)] (R03473)

Substrates:
* ATP; [glutamine synthetase]-L-tyrosine

Products:
* diphosphate; [glutamine synthetase]-O4-(5'-adenylyl)-L-tyrosine

Name of this enzyme: [glutamine synthetase] adenylyltransferase
EC 2.7.7.42
Class: Transferases > Transferring phosphorus-containing groups > Nucleotidyltransferases
Systematic name: ATP:[glutamine synthetase]-L-tyrosine adenylyltransferase
Also called: glutamine-synthetase adenylyltransferase; ATP:glutamine synthetase adenylyltransferase; adenosine triphosphate:glutamine synthetase adenylyltransferase; ATP:[L-glutamate:ammonia ligase (ADP-forming)] adenylyltransferase; ATP:[L-glutamate:ammonia ligase (ADP-forming)]-L-tyrosine adenylyltransferase; [glutamate---ammonia-ligase] adenylyltransferase

Comment:
* This bacterial enzyme adenylates a tyrosine residue of EC 6.3.1.2, glutamine synthetase. The enzyme is bifunctional, and also catalyses a reaction that removes the adenyl group from the modified tyrosine residue (cf. EC 2.7.7.89, [glutamine synthetase]-adenylyl-L-tyrosine phosphorylase) [7,8]. The two activities are present on separate domains.

Orthologs:
* [glutamine synthetase] adenylyltransferase / [glutamine synthetase]-adenylyl-L-tyrosine phosphorylase (glnE, K00982): E. coli glnE

History:
* EC 2.7.7.42 created 1972, modified 2016

References:
* Ebner E et al. ATP: glutamine synthetase adenylyltransferase from Escherichia coli B. Purification and properties. Eur J Biochem 14:535-44 (1970) PMID:4920894
* Kingdon HS et al. Regulation of glutamine synthetase. 8. ATP: glutamine synthetase adenylyltransferase, an enzyme that catalyzes alterations in the regulatory properties of glutamine synthetase. Proc Natl Acad Sci U S A 58:1703-10 (1967) PMID:4867671
* Mecke D et al. Characterization of a glutamine synthetase inactivating enzyme from Escherichia coli. Biochem Biophys Res Commun 24:452-8 (1966) PMID:5338440
* Mecke D et al. Metabolit-induzierte Inaktivierung von Glutaminsynthetase aus Escherichia coli im zellfreien System. Biochim Biophys Acta 128:559-567 (1966)
* Shapiro BM and Stadtman ER. 5'-adenylyl-O-tyrosine. The novel phosphodiester residue of adenylylated glutamine synthetase from Escherichia coli. J Biol Chem 243:3769-71 (1968) PMID:4298074
* Wolf D et al. Inactivation, stabilization and some properties of ATP: glutamine synthetase adenylyltransferase from Escherichia coli B. Eur J Biochem 25:239-44 (1972) PMID:4402680
* Jaggi R et al. The two opposing activities of adenylyl transferase reside in distinct homologous domains, with intramolecular signal transduction. EMBO J 16:5562-71 (1997) PMID:9312015
* Xu Y et al. Structure of the N-terminal domain of Escherichia coli glutamine synthetase adenylyltransferase. Structure 12:861-9 (2004) PMID:15130478
